Pathway figure: Regulatory mechanism of mitochondrial biosynthesis is centered on PGC-1A
Paper: Regulation of mitochondrial biogenesis and energy metabolism in the heart. Peilu She, et al. Chin Med J (Engl). 2026 Feb 13;139(7). PMC13043257, F1
Automatic matches of the figure's words to Homo sapiens gene names (unchecked): SIRT1, HEY2, FOXO1, HDAC1, SMYD1

Caption: The regulatory mechanism of mitochondrial biosynthesis is centered on PGC-1α. PGC-1α is a master modulator of mitochondrial function and is regulated by diverse physiological and pathological stimuli, such as DNA damage, oxidative stress, cold, exercise, fasting, metabolic stress, hemodynamic stress, and nutrient deprivation. Multiple transcription factors, including CREB, FOXO1, MEF2, p53, and HEY2, bind directly to the PPARGC1A promoter to regulate its transcription. CREB and FOXO1 strongly induce PGC-1α expression under conditions such as fasting, cold, exercise, and energy stress. MEF2 mediates calcium signaling-dependent regulation, whereas p53 suppresses the expression of PGC-1α upon oxidative stress. HEY2 recruits HDAC1 to reduce histone acetylation and inhibit the transcription of PGC-1α. Epigenetically, PGC-1α is modulated by histone modifications: Under metabolic stress, SMYD1 increases promoter activity in the heart via H3K4me3 enrichment, and SIRT1 decreases H3K9ac levels at the promoter and directly deacetylates the PGC-1α protein. Additionally, p38/mitogen-activated protein kinase (MAPK) or AMPK regulates PGC-1α phosphorylation under nutrient deprivation conditions. By interacting with transcription factors such as ERRs, NRFs, and PPARs, PGC-1α coordinates downstream pathways involving glucose homeostasis, fatty acid oxidation, and mitochondrial biogenesis. Arrows (→): Activation; Blunted lines (⊥): Inhibition; Double-headed arrows (↔): Interactions. Ac: Acetylation; AMP: Adenosine monophosphate; AMPK: Adenosine 5′-monophosphate (AMP)-activated protein kinase; ATP: Adenosine triphosphate; cAMP: Cyclic adenosine monophosphate; CREB: Cyclic AMP-response element binding protein; ERRs: Estrogen-related receptors; FA: Fatty acids; FAO: Fatty acid oxidation; FOXO1: Forkhead box O1; H3K27ac: Histone H3 lysine 27 acetylation; H3K4me3: Trimethylation of histone H3 at lysine 4; H3K9ac: Histone H3 lysine 9 acetylation; HDAC1: Histone deacetylase 1; HEY2: Hes related family bHLH transcription factor with YRPW motif 2; MAPK: Mitogen-activated protein kinase; MEF2: Myocyte enhancer factor 2; NAD+/NADH: Nicotinamide adenine dinucleotide; NRFs: Nuclear respiratory factors; P: Phosphorylation; p53: Tumor protein p53; PGC-1α: Proliferator-activated receptor gamma coactivator 1-alpha; PKA: Protein kinase A; PPARGC1A: Peroxisome proliferator-activated receptor gamma coactivator 1-alpha; PPARs: Peroxisome proliferator-activated receptors; SIRT1: Sirtuin 1; SMYD1: SET and MYND domain containing 1
